Glycolysis in Corynebacterium kroppenstedtii (strain DSM 44385 / JCM 11950 / CIP 105744 / CCUG 35717)

Class: Carbohydrate degradation

Sub-pathway: D-glyceraldehyde 3-phosphate and glycerone phosphate from D-glucose
Step 2 of 4: Glucose-6-phosphate isomerase, gene pgi (ckrop_0469), UniProt C4LHE0, EC 5.3.1.9
  alpha-D-glucose 6-phosphate = beta-D-fructose 6-phosphate [RHEA:11816]
  Location: Cytoplasm
  Function: Catalyzes the reversible isomerization of glucose-6-phosphate to fructose-6-phosphate.
  Evidence for the pathway: by sequence model

Sub-pathway: pyruvate from D-glyceraldehyde 3-phosphate
Step 2 of 5: Phosphoglycerate kinase, gene pgk (ckrop_0968), UniProt C4LIR6, EC 2.7.2.3
  (2R)-3-phosphoglycerate + ATP = (2R)-3-phospho-glyceroyl phosphate + ADP [RHEA:14801]
  Location: Cytoplasm
  Evidence for the pathway: by sequence model
Step 3 of 5: 2,3-bisphosphoglycerate-dependent phosphoglycerate mutase, gene gpmA (ckrop_1925), UniProt C4LLD4, EC 5.4.2.11
  (2R)-2-phosphoglycerate = (2R)-3-phosphoglycerate [RHEA:15901]
  Function: Catalyzes the interconversion of 2-phosphoglycerate and 3-phosphoglycerate.
  Evidence for the pathway: by sequence model
Step 4 of 5: Enolase, gene eno (ckrop_0551), UniProt C4LHL7, EC 4.2.1.11
  (2R)-2-phosphoglycerate = phosphoenolpyruvate + H2O [RHEA:10164]
  Cofactors: Mg(2+)
  Location: Cytoplasm. Secreted. Cell surface
  Evidence for the pathway: by sequence model
